Hsp90b1: innate immunity interactions
Curated in InnateDB. Organism: Mus musculus.

- Hsp90b1 interacts with Cnpy3 (physical association). anti bait coimmunoprecipitation, macrophage, ascites, PMID 20865800; anti tag coimmunoprecipitation, precursor B cell, PMID 22223641
- Hsp90b1 interacts with Itgal (physical association). anti tag coimmunoprecipitation, epithelial cell, embryonic kidney cell line, PMID 22223641
- Hsp90b1 interacts with Tlr9 (physical association; Tlr9 dna). anti tag coimmunoprecipitation, precursor B cell, PMID 22223641
- Hsp90b1 physically interacts with Cnpy3 (physical interaction). pull down, PMID 20865800
- Ppp5c interacts with Hsp90b1 (physical association). coimmunoprecipitation, epithelial cell, renal tubule, PMID 19265198